A KEGG ortholog group

## Pathways
Two-component system (map02020)

## Functional classification
KEGG Orthology (KO) > Brite Hierarchies > Protein families: metabolism > Protein kinases
KEGG Orthology (KO) > Brite Hierarchies > Protein families: signaling and cellular processes > Two-component system
Enzymes > 2. Transferases > 2.7  Transferring phosphorus-containing groups > 2.7.13  Protein-histidine kinases > 2.7.13.3  histidine kinase
Protein kinases > Histidine kinases > Spo family [OT]
Two-component system > Spo family > KinABCDE-Spo0FA (sporulation control)

Name of this ortholog: two-component system, sporulation sensor kinase A
KEGG ortholog K02491
Symbol: kinA
EC: 2.7.13.3

## Genes in model organisms
Bacillus subtilis subsp. subtilis 168: kinA

## Cross-references
COG: COG0642
GO: 0000155

## References
Jiang M et al. Multiple histidine kinases regulate entry into stationary phase and sporulation in Bacillus subtilis. Mol Microbiol 38:535-42 (2000) doi:10.1046/j.1365-2958.2000.02148.x
Winnen B et al. Role of the PAS sensor domains in the Bacillus subtilis sporulation kinase KinA. J Bacteriol 195:2349-58 (2013) doi:10.1128/JB.00096-13
